A drug

Properties
  Component: Sodium bicarbonate, Anhydrous monobasic sodium phosphate

Efficacy
  Laxative (suppository)

Name of this drug: Sodium bicarbonate and anhydrous monobasic sodium phosphate
KEGG drug D04402
Also called: New Lecicarbon (TN)

Classification
  Therapeutic category of drugs in Japan > 2  Agents affecting individual organs > 23  Digestive organ agents > 235  Purgatives, clysters > 2359  Others

Comment
  Therapeutic category: 2359
  Product: D04402<JP>

Cross-references
  PubChem: 17398094
